Cd209b (MGI:MGI:1916415)
Organism: Mus musculus
Type: Gene Ontology causal activity model

Annotated activities:
- Cd209b has (1->3)-beta-D-glucan binding [PMID 14707091]
- Cd209b has D-mannose binding [PMID 19770268]
- Cd209b has carbohydrate binding [PMID 11581173]
- Cd209b acts causally upstream of or within positive regulation of tumor necrosis factor production [PMID 14707091]
- Cd209b acts causally upstream of or within phagocytosis, recognition [PMID 14707091]
- Cd209b acts causally upstream of or within detection of yeast [PMID 14707091]
- Cd209b acts causally upstream of or within detection of bacterium [PMID 14707091]
- Cd209b acts causally upstream of or within endocytosis [PMID 19770268]
- Cd209b acts causally upstream of or within positive regulation of phagocytosis [PMID 14707091]
- Cd209b has polysaccharide binding [PMID 14707091]
Other statements:
- Cd209b (located in external side of plasma membrane (part of macrophage)) [PMID 14707091]
- Cd209b (located in membrane) [PMID 11581173]